12alpha-hydroxy-3-oxochola-4,6-dien-24-oyl-CoA (cpd37405) in ModelSEED biochemistry

formula C45H64N7O19P3S, charge -4; SMILES C[C@H](CCC(=O)SCCNC(=O)CCNC(=O)[C@H](O)C(C)(C)COP(=O)([O-])OP(=O)([O-])OC[C@H]1O[C@@H](n2cnc3c(N)ncnc32)[C@H](O)[C@@H]1OP(=O)([O-])[O-])[C@H]1CC[C@H]2[C@@H]3C=CC4=CC(=O)CC[C@]4(C)[C@H]3C[C@H](O)[C@]12C; InChIKey XXRCPHNWDYEHBJ-UCJRQDITSA-J

Synonyms: 12alpha-hydroxy-3-oxochola-4,6-dien-24-oyl-coenzyme A(4-)

ChEBI 132978

Formed in:
- 7alpha,12alpha-dihydroxy-3-oxochol-4-en-24-oyl-CoA => H2O + 12alpha-hydroxy-3-oxochola-4,6-dien-24-oyl-CoA (rxn48617)
- NAD + 3-oxo-delta4-deoxycholyl-CoA <=> NADH + H+ + 12alpha-hydroxy-3-oxochola-4,6-dien-24-oyl-CoA (rxn54137)